RNF113A: pathway-derived functional interactions
Reactome functional interaction network. Organism: Homo sapiens.

- RNF113A acts on [catalysis, shared input] CASC3, CWC25, DHX35, DHX38, GPATCH1, MAGOH, MAGOHB, NSRP1, PPIG, PPIL4, PPWD1, RBM8A, SYF2, UPF3B, WDR70, YJU2.
- RNF113A is acted on by [catalysis, same complex, shared input] ACIN1, ALYREF, BUD13, CDC40, CHERP, DDX39B, DDX42, DDX46, DDX5, DHX15, EFTUD2, FUS, GTF2F1, GTF2F2, HNRNPA1, HNRNPA2B1, HNRNPA3, HNRNPC, HNRNPD, HNRNPF, HNRNPH1, HNRNPH2, HNRNPK, HNRNPL, HNRNPM, HNRNPR, HNRNPU, MFAP1, MTREX, NCBP1, NCBP2, PCBP1, PCBP2, PHF5A, PNN, POLR2A, POLR2B, POLR2C, POLR2D, POLR2E, POLR2F, POLR2G, POLR2H, POLR2I, POLR2J, POLR2K, POLR2L, PQBP1, PRPF8, PTBP1, PUF60, RBM10, RBM17, RBMX, RBMX2, RNPS1, SAP18, SF3A1, SF3A2, SF3A3, SF3B1, SF3B2, SF3B3, SF3B4, SF3B5, SF3B6, SMNDC1, SNIP1, SNRNP200, SNRNP40, SNRPA1, SNRPB, SNRPB2, SNRPD1, SNRPD2, SNRPD3, SNRPE, SNRPF, SNRPG, SNRPN, SRRM1, SRRM2, SRRT, SRSF1, SRSF10, SRSF11, SRSF12, SRSF2, SRSF3, SRSF4, SRSF5, SRSF6, SRSF7, SRSF8, SRSF9, TRA2B, U2SURP, WBP11, YBX1.
- RNF113A is acted on by [catalysis, shared input] DDX23, DHX9, IK, PRPF38A, PRPF6, SMU1, TCERG1, TXNL4A, U2AF1, U2AF1L4, U2AF2, UBL5, WBP4, ZMAT2.
- RNF113A is functionally linked, without direction, to [same complex, shared input] AQR, BCAS2, BUD31, CCDC12, CDC5L, CRNKL1, CTNNBL1, CWC15, CWC22, CWC27, DHX16, EIF4A3, GPKOW, HSPA8, ISY1, PLRG1, PPIE, PPIL1, PPIL2, PPIL3, PRCC, PRPF19, RBM22, SNW1, XAB2, ZNF830.